RHEA:61080: (+)-minovincinine + acetyl-CoA = (+)-echitovenine + CoA

Left side:
- (+)-minovincinine [(+)-minovincinine(1+)]: CHEBI:144371; formula C21H27N2O3, charge 1; SMILES COC(=O)C1=C2Nc3ccccc3[C@]23CC[NH+]2CCC[C@]([C@H](C)O)(C1)[C@@H]23
- acetyl-CoA [acetyl-CoA(4−)]: CHEBI:57288; formula C23H34N7O17P3S, charge -4; SMILES CC(=O)SCCNC(=O)CCNC(=O)[C@H](O)C(C)(C)COP(=O)([O-])OP(=O)([O-])OC[C@H]1O[C@@H](n2cnc3c(N)ncnc32)[C@H](O)[C@@H]1OP(=O)([O-])[O-]
Right side:
- (+)-echitovenine [(+)-echitovenine(1+)]: CHEBI:144379; formula C23H29N2O4, charge 1; SMILES COC(=O)C1=C2Nc3ccccc3[C@]23CC[NH+]2CCC[C@](C(C)OC(C)=O)(C1)[C@@H]23
- CoA [coenzyme A(4−)]: CHEBI:57287; formula C21H32N7O16P3S, charge -4; SMILES CC(C)(COP(=O)([O-])OP(=O)([O-])OC[C@H]1O[C@@H](n2cnc3c(N)ncnc32)[C@H](O)[C@@H]1OP(=O)([O-])[O-])[C@@H](O)C(=O)NCCC(=O)NCCS
Reaction SMILES (left to right): [H][C@@]12[NH+]3CCC[C@]1([C@H](C)O)C/C(C(=O)OC)=C1/NC4=C(C=CC=C4)[C@]12CC3.CC(=O)SCCNC(=O)CCNC(=O)[C@H](O)C(C)(C)COP(=O)([O-])OP(=O)([O-])OC[C@H]1O[C@@H](N2C=NC3=C2N=CN=C3N)[C@H](O)[C@@H]1OP(=O)([O-])[O-]>>[H][C@@]12[NH+]3CCC[C@]1(C(C)OC(C)=O)C/C(C(=O)OC)=C1/NC4=C(C=CC=C4)[C@]12CC3.CC(C)(COP(=O)([O-])OP(=O)([O-])OC[C@H]1O[C@@H](N2C=NC3=C2N=CN=C3N)[C@H](O)[C@@H]1OP(=O)([O-])[O-])[C@@H](O)C(=O)NCCC(=O)NCCS
Status: approved, chemically balanced.

Enzymes curated in Swiss-Prot (1 proteins, 1 organisms):
- Catharanthus roseus (Madagascar periwinkle) (Vinca rosea): MAT, Minovincinine 19-hydroxy-O-acetyltransferase (Q8GZU0; physiological direction left-to-right; experimental; PMID:11154328, PMID:29438577, PMID:31009114)

Literature: PMID:29438577, PMID:11154328, PMID:31009114
